tRNA charging

Organism: Homo sapiens
Source: HumanCyc (Pathway Commons 12) TRNA-CHARGING-PWY

Steps (the source gives no order):

(1) tRNAile + L-isoleucine + ATP + H+ = L-isoleucyl-tRNAile + AMP + diphosphate
ile + ATP + H+ + tRNAile => diphosphate + L-isoleucyl-tRNAile + AMP
Compartment: cytosol
Catalysed by: IleRS (IARS2) | IleRS (IARS1) [cytoplasm] (EC 6.1.1.5)

(2) tRNAleu + L-leucine + ATP + H+ = L-leucyl-tRNAleu + AMP + diphosphate
leu + tRNAleu + ATP + H+ => diphosphate + L-leucyl-tRNAleu + AMP
Compartment: cytosol
Catalysed by: LeuRS (LARS1) [cytoplasm] | LeuRS (LARS2) [mitochondrion] (EC 6.1.1.4)

(3) tRNAmet + L-methionine + ATP + H+ → L-methionyl-tRNAmet + AMP + diphosphate
ATP + met + H+ + tRNAmet => diphosphate + L-methionyl-tRNAmet + AMP
Compartment: cytosol
Catalysed by: MetRS (MARS1) [cytoplasm] | Methionyl-tRNA synthetase, mitochondrial (MARS2) (EC 6.1.1.10)

(4) L-lysine + tRNAlys + ATP + H+ = L-lysyl-tRNAlys + AMP + diphosphate
ATP + lys + H+ + tRNAlys => diphosphate + L-lysyl-tRNAlys + AMP
Compartment: cytosol
Catalysed by: LysRS | lysyl tRNA synthetase (EC 6.1.1.6)
Where:
  LysRS = complex of 2 LysRS (KARS1)

(5) tRNAhis + L-histidine + ATP + H+ = L-histidyl-tRNAhis + AMP + diphosphate
ATP + H+ + tRNAhis + his => diphosphate + L-histidyl-tRNAhis + AMP
Compartment: cytosol
Catalysed by: HisRS (HARS1) [cytoplasm] | HisRS (HARS2) [cytoplasm] (EC 6.1.1.21)

(6) tRNAgly + glycine + ATP + H+ = glycyl-tRNAgly + AMP + diphosphate
tRNAgly (GLY-tRNAs) + ATP + H+ + gly => diphosphate + glycyl-tRNAgly + AMP
Compartment: cytosol
Catalysed by: GlyRS (GARS1) [cytoplasm] (EC 6.1.1.14)
Where:
  gly = glycine

(7) tRNAval + L-valine + ATP + H+ = L-valyl-tRNAval + AMP + diphosphate
tRNAval + ATP + H+ + val => diphosphate + L-valyl-tRNAval + AMP
Compartment: cytosol
Catalysed by: valyl tRNA synthetase | valyl tRNA synthetase (VARS2) | G7A (VARS1) [intracellular] | ValRS (VARS1) [intracellular] (EC 6.1.1.9)

(8) tRNAala + L-alanine + ATP + H+ = L-alanyl-tRNAala + AMP + diphosphate
ala + ATP + H+ + tRNAala => diphosphate + L-alanyl-tRNAala + AMP
Compartment: cytosol
Catalysed by: AlaRS (AARS2) | AlaRS (AARS1) [cytoplasm] (EC 6.1.1.7)

(9) tRNAasn + L-asparagine + ATP + H+ = L-asparaginyl-tRNAasn + AMP + diphosphate
ATP + H+ + asn + tRNAasn => diphosphate + L-asparaginyl-tRNAasn + AMP
Compartment: cytosol
Catalysed by: AsnRS (NARS2) [intracellular] | AsnRS (NARS1) [cytoplasm] (EC 6.1.1.22)

(10) tRNAasp + L-aspartate + ATP + H+ = L-aspartyl-tRNAasp + AMP + diphosphate
ATP + asp + H+ + tRNAasp => L-aspartyl-tRNAasp + diphosphate + AMP
Compartment: cytosol
Catalysed by: AspRS (DARS1) [cytoplasm] | AspRS (DARS2) [cytoplasm] (EC 6.1.1.12)

(11) tRNAtyr + L-tyrosine + ATP + H+ = L-tyrosyl-tRNAtyr + AMP + diphosphate
tRNAtyr + ATP + H+ + tyr => diphosphate + L-tyrosyl-tRNAtyr + AMP
Compartment: cytosol
Catalysed by: TyrRS (YARS1) [cytoplasm] | TyrRS (YARS2) (EC 6.1.1.1)

(12) L-tryptophan + tRNAtrp + ATP + H+ = L-tryptophanyl-tRNAtrp + AMP + diphosphate
trp + tRNAtrp + ATP + H+ => diphosphate + L-tryptophanyl-tRNAtrp + AMP
Compartment: cytosol
Catalysed by: hWRS (WARS1) [cytoplasm] | TrpRS (WARS2) [mitochondrion] (EC 6.1.1.2)

(13) tRNAthr + L-threonine + ATP + H+ = L-threonyl-tRNAthr + AMP + diphosphate
ATP + H+ + thr + tRNAthr => diphosphate + L-threonyl-tRNAthr + AMP
Compartment: cytosol
Catalysed by: ThrRS (TARS2) | ThrRS (TARS3) | ThrRS (TARS1) [cytoplasm] (EC 6.1.1.3)

(14) tRNAser + L-serine + ATP + H+ = L-seryl-tRNAser + AMP + diphosphate
tRNAser + ATP + ser + H+ => diphosphate + L-seryl-tRNAser + AMP
Compartment: cytosol
Catalysed by: SerRS (SARS1) [cytoplasm] | seryl-tRNA synthetase, mitochondrial precursor (SARS2) [mitochondrion] (EC 6.1.1.11)

(15) tRNApro + L-proline + ATP + H+ = L-prolyl-tRNApro + AMP + diphosphate
Glutamyl and prolyl-tRNA synthetase; bifunctional enzyme that aminoacylates its cognate tRNAs with glutamate or proline. Summary: Aminoacyl-tRNA synthetases are a class of enzymes that charge tRNAs with their cognate amino acids. In humans, the glutamyl-tRNA synthetase (GluRS) and prolyl-tRNA synthetase (ProRS) activities are contained within a single polypeptide chain, even though these enzymes belong to different classes and are thought to have evolved along independent evolutionary pathways. Glutamyl-prolyl-tRNA synthetase is made up of 1,440 amino acids encoded by 29 exons. The exons encoding the glutamyl-specific and prolyl-specific parts of the enzyme are clustered at opposite ends of the gene, separated by a long intervening DNA section with a number of exons which encode functions that may be involved in the organization of the mammalian multienzyme synthetase complex. (PMID 11125071)
pro + tRNApro + ATP + H+ => diphosphate + L-prolyl-tRNApro + AMP
Compartment: cytosol
Catalysed by: Prolyl-tRNA synthetase (EPRS1) [cytoplasm] | ProRS (PARS2) (EC 6.1.1.15)
Evidence (PubMed): 1556743, 8188258, 1988429, 3290852, 2227938

(16) tRNAphe + L-phenylalanine + ATP + H+ = L-phenylalanyl-tRNAphe + AMP + diphosphate
ATP + H+ + phe + tRNAphe => diphosphate + L-phenylalanyl-tRNAphe + AMP
Compartment: cytosol
Catalysed by: PheRS (FARS2) [mitochondrion] | PheRS (FARSB) [cytoplasm] | CML33 (FARSA) [cytoplasm] | PHERS (FARSA) [cytoplasm] (EC 6.1.1.20)

(17) tRNAarg + L-arginine + ATP + H+ → L-arginyl-tRNAarg + AMP + diphosphate
ATP + H+ + arg + tRNAarg => diphosphate + L-arginyl-tRNAarg + AMP
Compartment: cytosol
Catalysed by: ArgRS (RARS1) [cytoplasm] | ArgRS (RARS2) (EC 6.1.1.19)

(18) tRNAcys + L-cysteine + ATP + H+ = L-cysteinyl-tRNAcys + AMP + diphosphate
cys + ATP + H+ + tRNAcys => diphosphate + L-cysteinyl-tRNAcys + AMP
Compartment: cytosol
Catalysed by: CysRS (CARS2) | CysRS (CARS1) [cytoplasm] (EC 6.1.1.16)

(19) tRNAgln + L-glutamine + ATP + H+ = L-glutaminyl-tRNAgln + AMP + diphosphate
ATP + H+ + tRNAgln + gln => L-glutaminyl-tRNAgln + diphosphate + AMP
Compartment: cytosol
Catalysed by: GlnRS (QARS1) [cytoplasm] (EC 6.1.1.18)

(20) tRNAGlu + L-glutamate + ATP + H+ = L-glutamyl-tRNAGlu + AMP + diphosphate
tRNAGlu + ATP + glt + H+ => diphosphate + L-glutamyl-tRNAGlu + AMP
Compartment: cytosol
Catalysed by: GluRS (EARS2) [cytoplasm] | Prolyl-tRNA synthetase (EPRS1) [cytoplasm] (EC 6.1.1.17)

Participating genes (80): AARS1, AARS2, CARS1, CARS2, DARS1, DARS2, EARS2, EPRS1, FARS2, FARSA, FARSB, GARS1, GLY-tRNAs, HARS1, HARS2, IARS1, IARS2, KARS1, L-alanyl-tRNAala, L-arginyl-tRNAarg, L-asparaginyl-tRNAasn, L-aspartyl-tRNAasp, L-cysteinyl-tRNAcys, L-glutaminyl-tRNAgln, L-glutamyl-tRNAGlu, L-histidyl-tRNAhis, L-isoleucyl-tRNAile, L-leucyl-tRNAleu, L-lysyl-tRNAlys, L-methionyl-tRNAmet, L-phenylalanyl-tRNAphe, L-prolyl-tRNApro, L-seryl-tRNAser, L-threonyl-tRNAthr, L-tryptophanyl-tRNAtrp, L-tyrosyl-tRNAtyr, L-valyl-tRNAval, LARS1, LARS2, MARS1, MARS2, NARS1, NARS2, PARS2, QARS1, RARS1, RARS2, SARS1, SARS2, TARS1, TARS2, TARS3, VARS1, VARS2, WARS1, WARS2, YARS1, YARS2, glycyl-tRNAgly, lysyl tRNA synthetase, tRNAGlu, tRNAala, tRNAarg, tRNAasn, tRNAasp, tRNAcys, tRNAgln, tRNAhis, tRNAile, tRNAleu, tRNAlys, tRNAmet, tRNAphe, tRNApro, tRNAser, tRNAthr, tRNAtrp, tRNAtyr, tRNAval, valyl tRNA synthetase